4-(2-aminoethyl)benzenesulfonylfluoride
Sus scrofa, Comparative Toxicogenomics Database, MeSH C002010

Interactions in context:
- 4-(2-aminoethyl)benzenesulfonylfluoride inhibits the reaction [Cadmium Chloride results in increased cleavage of ATF6 protein] (PMID 17464326)
- 4-(2-aminoethyl)benzenesulfonylfluoride inhibits the reaction [Cadmium Chloride results in increased expression of DDIT3 mRNA] (PMID 17464326)
